Candidate Homo sapiens genes, from OCR of the figure and alias matching: ACE, PGC, SIRT3, OPA1

Caption: Modulatory mechanisms of SIRT3 in aging-related pathologies. (A) Chronic Obstructive Pulmonary Disease (COPD). Mitochondrial dysfunction induces excessive ROS production and mtDNA leakage, which activates the cGAS-STING pathway and triggers inflammatory cytokine release (e.g., IL-6, TNF). This promotes cellular senescence and the senescence-associated secretory phenotype (SASP). Impaired SIRT3 activity further aggravates oxidative stress by reducing SOD2 deacetylation, weakening mitochondrial antioxidant defenses and amplifying inflammation. (B) Intervertebral Disc Degeneration (IDD). Metabolic stress and AGE accumulation disrupt mitochondrial biogenesis and respiration. The AMPK-SIRT3-PGC-1α axis is central to maintaining mitochondrial function and antioxidant capacity. Its dysregulation leads to reduced expression of enzymes like SOD2 and catalase, increased ROS levels, and nucleus pulposus cell senescence, contributing to disc degeneration. (C) Osteoarthritis (OA). Oxidative stress impairs mitochondrial dynamics and activates the PINK1/Parkin-dependent mitophagy pathway. Inadequate mitophagy results in accumulation of dysfunctional mitochondria, elevated ROS, and chondrocyte apoptosis. Disrupted mitochondrial quality control exacerbates inflammation and cartilage matrix degradation, accelerating joint degeneration
Paper: Roles of SIRT3 in aging and aging-related diseases. Yuzi You, et al. Int J Biol Sci. 2025;21(11). PMC12374834, F4
Pathway figure: Modulatory mechanisms of SIRT3 in aging-related pathologies
